Category: Mis
Organism: Homo sapiens
Source: CancerGeneCensus, mutation type

Members (110):
A1CF, ACVR1, AKT1, ANK1, AR, ARAF, ARHGAP5, BARD1, BCL2L12, BCLAF1, BMP5, BTG2, BTK, CACNA1D, CARD11, CD209, CD28, CDH17, CDK4, CNBD1, CNTNAP2, CRNKL1, CTNND2, CYP2C8, CYSLTR2, DCAF12L2, DGCR8, EPAS1, EPHA3, EPHA7, ETNK1, EZH2, FAM135B, FAM47C, FAS, FAT3, FGFR4, FKBP9, FOXL2, GATA2, GNA11, GNAQ, GNAS, GTF2I, H3-3A, H3C11, HRAS, IDH1, IDH2, IKBKB
ISX, JAK1, JAK3, KAT7, KCNJ5, KDR, KLF4, KNSTRN, KRAS, MACC1, MAP2K1, MAP2K2, MAPK1, MB21D2, MET, MPL, MUC16, MUTYH, MYD88, MYOD1, NFE2L2, NRAS, NT5C2, PCBP1, PIK3CA, PIK3CB, POLD1, POLE, POLQ, PPP2R1A, PRF1, PRKCB, PTPN11, PTPN6, RGPD3, RGS7, RPL10, RRAS2, SDHAF2, SF3B1, SFRP4, SGK1, SIX1, SIX2, SKI, SMAD3, SMC1A, SMO, SPOP, SRSF2
TNC, TRAF7, TRRAP, TSHR, U2AF1, WNK2, XPO1, ZEB1, ZNF429, ZNF479